Pathway: geranyl diphosphate biosynthesis
Organism: Kluyveromyces lactis (strain ATCC 8585 / CBS 2359 / DSM 70799 / NBRC 1267 / NRRL Y-1140 / WM37) (Yeast) (Candida sphaerica)

Class: Isoprenoid biosynthesis

Sub-pathway: geranyl diphosphate from dimethylallyl diphosphate and isopentenyl diphosphate
Step 1 of 1: Farnesyl pyrophosphate synthase, gene FPS1 (KLLA0A06732g), UniProt P49349, EC 2.5.1.10, 2.5.1.1
  isopentenyl diphosphate + dimethylallyl diphosphate = (2E)-geranyl diphosphate + diphosphate [RHEA:22408]
  isopentenyl diphosphate + (2E)-geranyl diphosphate = (2E,6E)-farnesyl diphosphate + diphosphate [RHEA:19361]
  Cofactors: Mg(2+)
  Location: Cytoplasm
